Relations of Homo sapiens LINC02418 in Comparative Toxicogenomics Database, through Pathway Commons

LINC02418 is affected by benzo[a]pyrene [PMID 27901495].